Organism: Homo sapiens

Regulation collected from pathway and interaction resources:
1. EPHA2 (Ephrin type-A receptor 2) acts on [this gene product] [CellCall, HPRD, PhosphoPoint, Ramilowski2015; PMID 22660185, 8755474]
2. EPHA4 (Ephrin type-A receptor 4) acts on [this gene product] [CellCall, DIP, HINT, IntAct, Lit-BM-17, Ramilowski2015, Wang; PMID 9330863, 19836338]
3. EPHA3 (Ephrin type-A receptor 3) acts on [this gene product] [CellCall, CellPhoneDB, HPRD, PhosphoPoint, Wang; PMID 9751130]
4. EPHA5 (Ephrin type-A receptor 5) acts on [this gene product] [CellCall, HPRD, PhosphoPoint, Wang; PMID 10531456]
5. Signalling regulators without a cited paper, each acts on [this gene product]: EPHA7 [CellCall, Ramilowski2015, Wang]; EPHA8 [CellCall, Ramilowski2015]
6. Signalling regulators without a cited paper, each inhibits [this gene product]: RAC1 [Wang]
7. Small molecules without a cited paper, each acts on [this gene product]: 11167602, 216239, 25161177, 42611257, 44462760 [CancerDrugsDB]

Intercellular roles and location: adhesion, cell adhesion, cell surface, cell surface ligand, extracellular, intracellular, ligand, plasma membrane, transmembrane
SignaLink pathways: Receptor tyrosine kinase

Target: EFNA2
Identifier: O43921
Protein name: Ephrin-A2